# The Hibicuslide C (Hibicuslide) Family (TC 1.D.37)

Transporter Classification Database family. Class 1: Channels/Pores; subclass 1.D: Non-Ribosomally Synthesized Channels.

The antifungal activity and mode of action(s) of hibicuslide C derived from Abutilon theophrasti were investigated by Hwang et al. 2013. Antifungal susceptibility testing showed that hibicuslide C possesses potent activity toward various fungal strains but less hemolytic activity than amphotericin B. The plasma membrane of Candida albicans was perturbed and membrane depolarization resulted from its treatment. Furthermore, model membrane studies were performed with calcein encapsulating large unilamellar vesicles (LUVs) and FITC-dextran (FD) loaded LUVs. Antifungal effects of hibicuslide C on the fungal plasma membrane resulted from the formation of pores with radii between 2.3 nm and 3.3 nm. A reduced cell sizes by the pore-forming action of hibicuslide C were observed. Therefore, hibicuslide C exerts its antifungal effect by pore formation.